Target: poly(ADP-ribose) polymerase family member 10
Class: enzyme
Family: Mono-ADP-ribosylating PARPs
Genes: human PARP10; mouse Parp10

Ligands:
OUL35 (inhibitor, inhibition; pIC50 6.5; human; PMID 30006177)
compound 32 [PMID: 30006177] (inhibitor, inhibition; pIC50 6.6; human; PMID 30006177)
compound 8a [PMID: 35500474] (inhibitor, inhibition; pIC50 6.8; human; PMID 35500474)